MNXR162303: Transport by ABCg2 into Extracellular Space

Reaction: protoporphyrin IX [side 1] + H(+) [side 2] + ADP [side 2] + phosphate [side 2] = protoporphyrin IX [side 2] + ATP [side 2] + H2O [side 2]
Mass and charge balanced. Transport between compartments.
Compounds:
- protoporphyrin IX (MNXM1364476; chebi:57306), C34H32N4O4, charge -2, SMILES C=CC1=C(C)C2=N/C1=C\C1=C(C)C(CCC(=O)[O-])=C(/C=C3\N=C(/C=C4\N/C(=C\2)C(C=C)=C4C)C(C)=C3CCC(=O)[O-])N1
- H(+) (MNXM1; mnx:PROTON), H, charge 1, SMILES [H+]
- ADP (MNXM40333; chebi:456216), C10H12N5O10P2, charge -3, SMILES NC1=NC=NC2=C1N=CN2[C@@H]1O[C@H](COP(=O)([O-])OP(=O)([O-])[O-])[C@@H](O)[C@H]1O
- phosphate (MNXM9; chebi:43474), HO4P, charge -2, SMILES [H]OP(=O)([O-])[O-]
- ATP (MNXM3; chebi:30616), C10H12N5O13P3, charge -4, SMILES NC1=NC=NC2=C1N=CN2[C@@H]1O[C@H](COP(=O)([O-])OP(=O)([O-])OP(=O)([O-])[O-])[C@@H](O)[C@H]1O
- H2O (WATER; mnx:WATER), H2O, charge 0, SMILES [H]O[H]

The same reaction in each source database:
- BiGG PPP9ABCte (Transport by ABCg2 into Extracellular Space): ADP C10H12N5O10P2 [cytosol] + H+ [cytosol] + Phosphate [cytosol] + Protoporphyrin [extracellular] = ATP C10H12N5O13P3 [cytosol] + H2O H2O [cytosol] + Protoporphyrin [cytosol]
- VMH PPP9ABCte: Water [cytosol] + ATP [cytosol] + Protoporphyrin [cytosol] => h [cytosol] + ADP [cytosol] + hydrogenphosphate [cytosol] + Protoporphyrin [extracellular]
